Organism: Homo sapiens
EC: 1.8.3.2
Location: Cell membrane; Secreted; Membrane; Single-pass membrane protein; Single-pass membrane protein (Potential); Single-pass membrane protein (Potential); Nucleus membrane
General function: Involved in thiol oxidase activity
Specific function: Catalyzes the oxidation of sulfhydryl groups in peptide and protein thiols to disulfides with the reduction of oxygen to hydrogen peroxide. May contribute to disulfide bond formation in a variety of secreted proteins. Also seems to play a role in regulating the sensitization of neuroblastoma cells for interferon-gamma-induced apoptosis.
Domains: Thioredoxin (PF00085), Evr1_Alr (PF04777)

Reactions
R'C(R)SH+Oxygen = R'C(R)S-S(R)CR'+Hydrogen peroxide (experimental data)

Associated metabolites
FAD; Oxygen; Water; Hydrogen peroxide

Gene Ontology
Biological process: cell redox homeostasis
Cellular component: nuclear membrane; extracellular region; plasma membrane; integral to membrane
Function: oxidoreductase activity, acting on a sulfur group of donors, oxygen as acceptor; thiol oxidase activity; oxidoreductase activity, acting on a sulfur group of donors; oxidoreductase activity; catalytic activity
Molecular function: thiol oxidase activity
Process: cell redox homeostasis; cellular homeostasis; oxidation reduction; cellular process; metabolic process

References
PMID 14702039, PMID 18691976, PMID 19369195, PMID 15164053, PMID 17974005, PMID 14633699

Protein: Sulfhydryl oxidase 2 (gene QSOX2, UniProt Q6ZRP7, HMDBP08288, locus 9q34.3); also called Neuroblastoma-derived sulfhydryl oxidase, Quiescin Q6-like protein 1